Multiple clearance pathways affecting the pharmacokinetics of a monoclonal antibody (mAb)
Pharmacokinetics of Monoclonal Antibodies. Josiah T. Ryman, et al. CPT Pharmacometrics Syst Pharmacol. 2017 Sep;6(9):576-588. PMC5613179, F5

Multiple clearance pathways affecting the pharmacokinetics of a monoclonal antibody (mAb). Depicted is a typical two‐compartment PK model for a mAb with administration of a dose (D) that may undergo presystemic degradation (degradation rate constant [kdeg]), concentrations of the mAb in the central (Ab1) and peripheral (Ab2) compartment, and interdepartmental clearance (Q). The PK model includes two linear clearance pathways representative of unspecific proteolytic degradation, one from the central compartment (CL1) and one from the peripheral compartment (CL2), as well as recycling through the neonatal neonatal fragment crystallizable receptor (FcRn)‐mediated salvage pathway (recycling rate constant (Krmr)). Added to these clearance pathways is, on the right‐hand side, a target‐mediated disposition pathway that constitutes interaction of the mAb with its pharmacologic target receptor, which is in a homeostatic equilibrium of synthesis and degradation (rate constants ksyn and kdeg). The dynamic equilibrium for the formation of the resulting mAb‐receptor complex (Ab‐R) is determined through the association rate constant kon and the dissociation rate constant koff. The formation of Ab‐R not only elicits the pharmacologic effect but also triggers degradation of the complex. Thus, target binding and subsequent Ab‐R degradation constitute an additional clearance pathway for the mAb (CL3). The left‐hand side of the graphic depicts the effect of an immune response to the mAb resulting in anti‐drug antibody (ADA) formation. Again, the circulating concentration of the ADA is determined by a homeostatic equilibrium between its formation rate (kformation) and a catabolic turnover process (rate constant (kcat)). The ADA response results in the formation of immune complexes with the drug (ADA‐Ab), dependent on the dissociation constant Kd. Dependent on the size and structure of the immune complexes, endogenous elimination pathways through the reticuloendothelial system may be triggered, most likely via fragment crystallizable‐gamma (Fcγ)‐mediated endocytosis. Thus, immune complex formation and subsequent degradation may constitute an additional clearance pathway (CL4) for mAbs (modified from ref. 97; reproduced with permission of Springer).
